A compound

## Properties
  Formula: C8H14N4OS
  Exact mass: 214.0888
  Mol weight: 214.288

The compound described above: Oxaburimamide
KEGG compound C11802

## Cross-references
  PubChem: 13966
  ChEBI: 7808
  NIKKAJI: J2.777.548I
